PIK3CA Mutations Drive Therapeutic Resistance in Human Epidermal Growth Factor Receptor 2–Positive Breast Cancer
PIK3CA Mutations Drive Therapeutic Resistance in Human Epidermal Growth Factor Receptor 2–Positive Breast Cancer. Aryana R. Rasti, et al. JCO Precis Oncol. 2022;6:e2100370. PMC8984255, F1

The PI3K pathway: normal and cancerous conditions and targeted agents. (A) Under normal conditions, the PI3K pathway contributes to the regulation of cell growth, proliferation, and survival via receptor tyrosine kinases including HER2 leading to downstream activation of AKT and mTOR complexes. (B) Inappropriate/excessive activation of the pathway caused by HER2 amplification, PIK3CA alteration, and/or PTEN loss-of-function can contribute to the formation of breast cancer via dysregulated cell growth, proliferation, and survival. (C) Pharmacologic agents targeting the PI3K pathway include PI3K, mTOR, and dual PI3/mTOR inhibitors. HER2, human epidermal growth factor receptor 2; mTOR, mammalian target of rapamycin; PI3K, phosphatidylinositol 3-kinase; PIP2, phosphatidylinositol diphosphate; PIP3, phosphatidylinositol 3-phosphate; PTEN, phosphatase and tensin homolog.
